# NF-kappaB DNA-binding transcription factor complex, p65/p65
Organism: Homo sapiens
Complex Portal accession: CPX-5835
Assembly: Homodimer

Transcription factor that binds at kappa-B sites in the DNA of its target genes where it acts as a transcriptional activator. Present in almost all cell types and is the endpoint of a series of signal transduction events that are initiated by a vast array of stimuli related to many biological processes such as inflammation, immunity, differentiation, cell growth, tumorigenesis and apoptosis.

Properties: The NF-kappaB family consists of five proteins: p65 (RELA), RelB (RELB), c-Rel (REL), p50 (NFKB1), and p52 (NFKB2). Unlike the other subunits, NFKB1 and NFKB2 are synthesized as precursors (p105 and p100) which are proteolytically cleaved to p50 and p52, respectively. The NF-kappaB subunits, which form homo- and hetero-dimers via RHD domains, are kept inactive in the cytoplasm by inhibitor of kappaB proteins (IkappaB); phosphorylation and degradation of IkappaB through activation of the NF-kappaB signalling pathway leads to the translocation of NF-kappaB dimers into the nucleus.

Gene Ontology: positive regulation of transcription by RNA polymerase II (GO:0045944); NF-kappaB complex (GO:0071159); RNA polymerase II transcription regulatory region sequence-specific DNA binding (GO:0000977)

Components:
- RELA (Transcription factor p65, UniProt Q04206), 2 copies

Evidence: physical interaction evidence used in manual assertion (ECO:0000353); intact:EBI-697798
References: PMID 30205516, PMID 17072323